Anthocyanins encapsulated by PLGA@PEG nanoparticles potentially improved its free radical scavenging capabilities via p38/JNK pathway against AB1–42-induced oxidative stress
Anthocyanins encapsulated by PLGA@PEG nanoparticles potentially improved its free radical scavenging capabilities via p38/JNK pathway against Aβ1–42-induced oxidative stress. Faiz Ul Amin, et al. J Nanobiotechnology. 2017;15:12. PMC5297201, F6

Schematic representation of intracellular uptake of anthocyanin loaded PEGylated NPs by SH-SY5Y cell via endocytosis; inside the cellular cytoplasm, the endosome is broken down by lysosomal enzymes and the drug is released in the cytoplasm and reverts the Aβ1–42-induced Aβ pathology by abrogating ROS generation via the P38-MAPK/JNK pathways accompanied by induction of endogenous nuclear factor erythroid 2-related factor 2 (Nrf2) and heme oxygenase 1 (HO-1)

Possible Homo sapiens genes, matched automatically to the figure's text: AIMP2, NPS, MAPK8, MAPK9, MAPK10, CRK, MAPK14, MAPK1, GRAP2, AHSA1, POLDIP2, MAPK11, MAPK12, MAPK13, GABPA, NFE2L2, HMOX1
